NKT cells in immune-mediated pregnancy loss
NKT CELLS AT THE MATERNAL-FETAL INTERFACE. J. E. Boyson, et al. Immunol Invest. ;37(5):565-582. PMC2831232, Figure 2

Hypothetical model of NKT cells in immune-mediated pregnancy loss. NKT cells are activated directly by bacterial cell wall glycolipids, or they can be activated indirectly via LPS or CpG-stimulated APCs. Therefore, a hypothetical model may be constructed which integrates both of these pathways in immune-mediated pregnancy loss. A) Exogenous pathway. Pathogen-derived cell wall glycolipids are endocytosed by an APC and loaded onto CD1d. B) Endogenous pathway. Pathogen-derived TLR ligands such as LPS trigger TLR4 signaling on an APC (DC and/or macrophage) which induces loading of endogenous CD1d agonist ligands onto CD1d. Activation of NKT cells through TCR recognition of CD1d and agonist ligand leads to cytokine production and upregulation of CD40L (CD154). Cross-linking of CD40 expressed on the APC by CD40L in turn leads to APC activation and results in secretion of IL-12, which induces NK cell. IL-12 production leads to NK cell activation and subsequent production of IFN-γ and TNF.

Possible Homo sapiens genes, matched automatically to the figure's text: APC, CD40, CD1D, TLR4, TLR9
